DDT
Hoplias malabaricus, Comparative Toxicogenomics Database, MeSH D003634

DDT results in increased activity of protein:
- CAT (PMID 18675336)

Interactions in context:
- [DDT co-treated with Methylmercury Compounds] results in increased activity of CAT protein (PMID 18675336)
- [DDT co-treated with Methylmercury Compounds] results in increased activity of G6PD protein (PMID 18675336)
